MNXR205577: reaction in the MetaNetX namespace

Reaction: gama-tocopheroxyl radical (MNXM1372795) = gamma-tocopherol (MNXM733034)
Not balanced or not checked.
Compounds:
- gama-tocopheroxyl radical (MNXM1372795; vmhM:CE7047), C28H47O2, charge 0, SMILES CC1=C(C)C(=O)C=C2CCC(C)(CCCC(C)CCCC(C)CCCC(C)C)O[C]21
- gamma-tocopherol (MNXM733034; chebi:18185), C28H48O2, charge 0, SMILES CC1=C(O)C=C2CC[C@@](C)(CCC[C@H](C)CCC[C@H](C)CCCC(C)C)OC2=C1C

The same reaction in each source database:
- VMH HMR_6456: h + gama-tocopheroxyl radical => gamma-tocopherol
